Organism: Homo sapiens
Category: Drug Action

Compounds and other labels in the diagram
Arbutamine

Pathway: Arbutamine Drug Metabolism Action Pathway (PW145192)